MNXR200147: reaction in the MetaNetX namespace

Reaction: aureothin biosynthesis intermediate alpha2 (MNXM1559945) = H(+) (MNXM1) + demethylluteothin (MNXM746894)
Mass and charge balanced.
Compounds:
- aureothin biosynthesis intermediate alpha2 (MNXM1559945; metacycM:CPD-26155), C21H23NO5, charge 0, SMILES CC1=C(CC/C(C)=C/C(C)=C/C2=CC=C([N+](=O)[O-])C=C2)OC(=O)C(C)=C1O
- H(+) (MNXM1; mnx:PROTON), H, charge 1, SMILES [H+]
- demethylluteothin (MNXM746894; chebi:142870), C21H22NO5, charge -1, SMILES CC1=C([O-])OC(CC/C(C)=C/C(C)=C/C2=CC=C([N+](=O)[O-])C=C2)=C(C)C1=O

The same reaction in each source database:
- MetaCyc RXN-23592: aureothin biosynthesis intermediate alpha2 => demethylluteothin
